Caption: Upon ligand binding, RTK autophosphorylates (phosphates are shown as red circles) on tyrosine residues, which serve as docking sites for adaptor and signalling molecules. Ras and Rap1 are activated by the recruitment of guanosine-nucleotide exchange factors (SOS, C3G) via adaptor proteins (Shc and Grb2; Crk). Ras can activate Raf-1 and B-Raf; Rap1 presumably can activate B-Raf. Raf proteins phosphorylate and activate MEK-1/2, which in turn activate ERK-1/2 (indicated by black arrows). Negative-feedback loops (indicated by red lines) include the induction of MKPs by ERK as well as the inhibitory phosphorylation of Raf-1 and SOS.
Paper: Computational modelling of the receptor-tyrosine-kinase-activated MAPK pathway. Richard J. Orton, et al. Biochem J. 2005 Dec 1;392(Pt 2):249-261. PMC1316260, F3
Pathway figure: Computational modelling of the receptor-tyrosine-kinase-activated MAPK pathway
